Pathway figure: Active site of PurP
Paper: Structural Biology of the Purine Biosynthetic Pathway. Yang Zhang, et al. Cell Mol Life Sci. ;65(23):3699-3724. PMC2596281, F19

Caption: Active site of PurP. The active site of PurP is shown in schematic diagram, with hydrogen bonds indicated by dashed lines. The active site is comprised of residues from three adjacent monomers. The chain id for each residue is indicated in parenthesis.
